Carbohydrates and related molecules in Staphylococcus aureus subsp. aureus USA300_TCH1516
Subsystem of iYS854, a genome-scale metabolic model of Staphylococcus aureus subsp. aureus USA300_TCH1516. It holds 8 reactions and 5 genes.

reaction | equation | compartment | EC | gene rule | PMID
Xylose isomerase | D-Xylose <=> D-Xylulose | cytosol | 5.3.1.5 | - | -
Xylulokinase | ATP + D-Xylulose => ADP + H+ + D-Xylulose 5-phosphate | cytosol | 2.7.1.17 | USA300HOU_RS13575 | -
L-ribulose-phosphate 4-epimerase | L-Ribulose 5-phosphate <=> D-Xylulose 5-phosphate | cytosol | 5.1.3.4 | USA300HOU_RS06140 | -
UDP-N-acetyl-D-glucosamine 2-epimerase (Hydrolysis) | H2O + UDP-N-acetyl-D-glucosamine <=> N-Acetyl-D-mannosamine + H+ + UDP | cytosol | 5.1.3.7, 5.1.3.14, 3.2.1.183 | USA300HOU_RS00675 | -
A-galactosidase (melibiose) | H2O + Melibiose => D-Galactose + D-Glucose | cytosol | 3.2.1.22 | - | -
Galactokinase | ATP + D-Galactose <=> ADP + Alpha-D-Galactose 1-phosphate + H+ | cytosol | 2.7.1.6 | USA300HOU_RS03085 | -
L-arabinose isomerase | L-Arabinose => L-Ribulose | cytosol | 5.3.1.4, 5.3.1.5 | - | -
L-ribulokinase (L-ribulose) | ATP + L-Ribulose => ADP + H+ + L-Ribulose 5-phosphate | cytosol | 2.7.1.16 | USA300HOU_RS02900 | -